leg1.2 (ZFIN:ZDB-GENE-040426-2281)
GO-CAM causal activity model. Organism: Danio rerio.

Annotated activities:
- leg1.2 has no recorded molecular function [GO_REF:0000015]
- leg1.2 acts causally upstream of or within digestive system development [PMID 21857963]
- leg1.2 acts causally upstream of or within liver development [PMID 21857963]
Other statements:
- leg1.2 (located in extracellular region) [PMID 21857963]